Sm complex
Organism: Saccharomyces cerevisiae S288C
Complex Portal accession: CPX-43
Assembly: Heteroheptamer

Essential role in pre-mRNA splicing. Form a heteroheptameric complex on binding to a conserved Sm site [consensus AU(4-6)G] found in single-stranded regions of U1, U2, U4 and U5 snRNAs. U1, U2, U4 and U5 snRNAs are produced in the nucleus by RNA polymerase II and exported to the cytoplasm, where the Sm proteins bind to them and promote the hypermethylation of the N7-monomethyl guanosine cap at their 5-prime-ends, to produce the 2,2,7-trimethyl guanosine cap structure.

Properties: Sm proteins contain an N-terminal alpha-helix followed by a strongly bent five-stranded beta-sheet Strand beta-5 of each Sm protein is paired with strand beta-4 of the clockwise neighbour, while its beta-4 strand is paired with strand beta-5 of the counterclockwise neighbour. Phosphates, riboses and bases of the Sm site nucleotides are arranged in three concentric circles, with the phosphates forming the inner surface of a pore and the bases radiating outwards and lying in pockets provided by the Sm proteins. The seven Sm proteins have unique N and C terminal tails that enable distinct interactions with different snRNAs, with snRNA passing through the Sm ring in a wheel and spoke-type arrangement.

Gene Ontology: U1 snRNP (GO:0005685); U5 snRNP (GO:0005682); 7-methylguanosine cap hypermethylation (GO:0036261); U2 snRNP (GO:0005686); U4 snRNP (GO:0005687); snRNA binding (GO:0017069); mRNA splicing, via spliceosome (GO:0000398)

Components:
1. SMB1 (Small nuclear ribonucleoprotein-associated protein B, UniProt P40018), 1 copy
2. SMX2 (Small nuclear ribonucleoprotein G, UniProt P40204), 1 copy
3. SMD3 (Small nuclear ribonucleoprotein Sm D3, UniProt P43321), 1 copy
4. SMX3 (Small nuclear ribonucleoprotein F, UniProt P54999), 1 copy
5. SMD1 (Small nuclear ribonucleoprotein Sm D1, UniProt Q02260), 1 copy
6. SMD2 (Small nuclear ribonucleoprotein Sm D2, UniProt Q06217), 1 copy
7. SME1 (Small nuclear ribonucleoprotein E, UniProt Q12330), 1 copy

Evidence: biological system reconstruction evidence based on inference from background scientific knowledge used in manual assertion (ECO:0005547)